Azinphosmethyl
Cydia pomonella, Comparative Toxicogenomics Database, MeSH D001387

Interactions in context:
- ACE1 gene mutant form results in decreased susceptibility to Azinphosmethyl (PMID 16876707)
